Glycan: (Gal)3 (GlcNAc)5 (Man)3
KEGG glycan G00447

Properties:
Mass: 2006.8
Composition: (Gal)3 (GlcNAc)5 (Man)3
